Enzyme: PPP2R2B
Organism: Homo sapiens
Modification: dephosphorylation
Protein name: Serine/threonine-protein phosphatase 2A 55 kDa regulatory subunit B beta isoform

Substrates and sites (the sources may list a subunit or partner of the modifying enzyme):
AR: Ser83 [SIGNOR; PMID 27858941]
GSK3B: Ser9 [SIGNOR; PMID 20080667]
MAP3K5: Ser966 [SIGNOR; PMID 27858941]